MNXR202310: reaction in the MetaNetX namespace

Reaction: (15S)-hydroperoxy-(5Z,8Z,11Z,13E,17Z)-eicosapentaenoate (MNXM1378777) = 14-oxo-15-hydroxy-(5Z,8Z,11Z,17Z)-eicosatetraenoate (MNXM1378778)
Mass and charge balanced.
Compounds:
- (15S)-hydroperoxy-(5Z,8Z,11Z,13E,17Z)-eicosapentaenoate (MNXM1378777; chebi:194369), C20H29O4, charge -1, SMILES CC/C=C\C[C@@H](/C=C/C=C\C/C=C\C/C=C\CCCC(=O)[O-])OO
- 14-oxo-15-hydroxy-(5Z,8Z,11Z,17Z)-eicosatetraenoate (MNXM1378778; chebi:194370), C20H29O4, charge -1, SMILES CC/C=C\CC(O)C(=O)C/C=C\C/C=C\C/C=C\CCCC(=O)[O-]

The same reaction in each source database:
- Rhea 75623: (15S)-hydroperoxy-(5Z,8Z,11Z,13E,17Z)-eicosapentaenoate = 14-oxo-15-hydroxy-(5Z,8Z,11Z,17Z)-eicosatetraenoate
